MNXR156086: MNXR84970

Reaction: (2E)-3-[(3aS,4S,5R,7aS)-5-hydroxy-7a-methyl-1-oxo-octahydro-1H-inden-4-yl]prop-2-enoyl-CoA + H2O = 3-[(3aS,4S,5R,7aS)-5-hydroxy-7a-methyl-1-oxo-octahydro-1H-inden-4-yl]-3-hydroxypropanoyl-CoA
Not balanced or not checked.
Compounds:
- (2E)-3-[(3aS,4S,5R,7aS)-5-hydroxy-7a-methyl-1-oxo-octahydro-1H-inden-4-yl]prop-2-enoyl-CoA (MNXM1093176; biggM:hipecoa)
- H2O (WATER; mnx:WATER), H2O, charge 0, SMILES [H]O[H]
- 3-[(3aS,4S,5R,7aS)-5-hydroxy-7a-methyl-1-oxo-octahydro-1H-inden-4-yl]-3-hydroxypropanoyl-CoA (MNXM1093178; biggM:hipohcoa)

The same reaction in each source database:
- BiGG ECHA20 (MNXR84970): 3-[(3aS,4S,5R,7aS)-5-hydroxy-7a-methyl-1-oxo-octahydro-1H-inden-4-yl]-3-hydroxypropanoyl-CoA = H2O H2O + (2E)-3-[(3aS,4S,5R,7aS)-5-hydroxy-7a-methyl-1-oxo-octahydro-1H-inden-4-yl]prop-2-enoyl-CoA
